Organism: Homo sapiens
Source: CollecTRI
Content: signed transcription factor to target gene interactions collected from curated and text-mined resources

Activated targets (2):
- MMP9 (matrix metallopeptidase 9): NTNU curated, TFactS; PMID 16619037
- CEBPA (CCAAT enhancer binding protein alpha): NTNU curated; PMID 18358466

Repressed targets (2):
- MMP1 (matrix metallopeptidase 1): NTNU curated, SIGNOR, TRRUST; PMID 12960175, 20826544
- MMP13 (matrix metallopeptidase 13): SIGNOR, TRRUST; PMID 12960175

Transcription factor: CITED2 (Cbp/p300 interacting transactivator with ED-rich tail 2)
